Candidate Homo sapiens genes, from OCR of the figure and alias matching: BCR, MALT1, TRAF6, MYD88, IRAK4, IRAK1, TRADD, TRAF2, TRAF5, TAB2, TAB3, LTBR, RELA, TRAF3, RELB

Caption: Canonical and noncanonical NF-κB signaling pathways. Canonical NF-κB signaling is activated by a variety of immune receptors, including B-cell receptors (BCRs), T-cell receptors (TCRs), Toll-like receptors (TLRs), interleukin-1 receptor (IL-1R), and tumor necrosis factor receptor (TNFR). These receptors initiate signaling cascades (e.g., CARMA1/BCL10/MALT1 or TAK1/TAB complexes) that converge on the IKK complex (IKKα/IKKβ/NEMO). Phosphorylation of IκBα by IKKβ triggers its ubiquitination and proteasomal degradation, liberating the p50/RelA dimer for nuclear translocation. This pathway drives survival, inflammation, and immunoresponsive gene expression. Noncanonical NF-κB signaling is triggered primarily by ligand engagement of TNFR superfamily members (e.g., CD40, RANK, LT-βR, and BAFF-R), which stabilize NF-κB-inducing kinase (NIK) by disrupting the c-IAP/TRAF2/3 E3 ubiquitin ligase complex. NIK activates IKKα, which phosphorylates the NF-κB2 precursor p100 to trigger its conversion to p52 via proteasomal processing. The p52/RelB dimer translocates to the nucleus, where it regulates genes critical for lymphoid organogenesis, B lymphocyte survival and maturation. The images were created with BioRender (www.biorender.com)
Paper: NF-κB in inflammation and cancer. Hongmei Mao, et al. Cell Mol Immunol. 2025 Jun 25;22(8). PMC12310982, F1
Pathway figure: Canonical and noncanonical NFKB signaling pathways
